Left side:
- guanylurea: CHEBI:180964; formula C2H6N4O, charge 0; SMILES NC(=O)N=C(N)N
- H2O [water]: CHEBI:15377; formula H2O, charge 0; SMILES O
Right side:
- guanidine [guanidinium]: CHEBI:30087; formula CH6N3, charge 1; SMILES NC(N)=[NH2+]
- carbamate: CHEBI:13941; formula CH2NO2, charge -1; SMILES NC(=O)[O-]
Reaction SMILES (left to right): NC(=O)N=C(N)N.[H]O[H]>>NC(N)=[NH2+].NC(=O)[O-]
Status: approved, chemically balanced.

Literature: PMID:33741630

These participants make up RHEA:87235: guanylurea + H2O = guanidine + carbamate
Cross-references: MetaCyc RXN-25390; KEGG R13627
Comment: RHEA:87235 part of RHEA:87231
